MNXR135713: 3-oxoacyl-[acyl-carrier-protein] synthase (n-C16:1)

Reaction: CO2 (MNXM13) + 3-oxo-cis-palm-9-eoyl-[acyl-carrier protein] (MNXM6839) + ACP (MNXM740696) = (Z)-tetradec-7-enoyl-[acyl-carrier protein] (MNXM1469) + Malonyl-acyl-carrierprotein- (MNXM731940)
Not balanced or not checked.
Compounds:
- CO2 (MNXM13; chebi:16526), CO2, charge 0, SMILES O=C=O
- 3-oxo-cis-palm-9-eoyl-[acyl-carrier protein] (MNXM6839; biggM:3ocpalm9eACP), C27H47N2O9PS*, charge -1, SMILES [*]OP(=O)([O-])OCC(C)(C)C(O)C(=O)NCCC(=O)NCCSC(=O)CC(=O)CCCCCCCCCCCC=C
- ACP (MNXM740696; seedM:cpd11493)
- (Z)-tetradec-7-enoyl-[acyl-carrier protein] (MNXM1469; chebi:76519), C14H25OS*, charge 0, SMILES [*]SC(=O)CCCCC/C=C\CCCCCC
- Malonyl-acyl-carrierprotein- (MNXM731940; seedM:cpd11492)
EC numbers: 2.3.1.41 (beta-ketoacyl-[acyl-carrier-protein] synthase I)

The same reaction in each source database:
- ModelSEED rxn08000 (3-oxoacyl-[acyl-carrier-protein] synthase (n-C16:1); 3OAS161): Malonyl-acyl-carrierprotein- + Tetradecenoyl-ACP = CO2 + ACP + 3-oxo-cis-palm-9-eoyl-[acyl-carrier protein]
